Regulon: XylR regulon
Organism: Bacteroides vulgatus ATCC 8482
Source: RegPrecise 3
Regulator type: Transcription factor
Regulation mode: repressor
Size: 6 genes in 4 operons
Method: comparative genomics reconstruction; positions are relative to the first gene's start codon
Biological process: Xylose utilization
Effector: Xylose
Regulator family: NrtR
Regulator locus tag: BVU_3955
Regulog: XylR - Bacteroidaceae

Regulated operons:
- xylE. Site: GTTATTGTATTTATTACGAAAAC at -41 (score 5.9). Genes: xylE (BVU_4073): D-xylose proton-symporter XylE.
- xylR-xylB-xylA. Sites: TATATTGTAGTGTATATGATAAG at -169 (score 5.1); GATATTGTATGATGGATGATATT at -136 (score 4.5). Genes: xylR (BVU_3955): Predicted regulator of xylose utilization, NrtR family; xylB (BVU_3954): Xylulose kinase (EC 2.7.1.17); xylA (BVU_3953): Xylose isomerase (EC 5.3.1.5).
- SSF48208. Sites: ATAATTGTTTTTTAGACAATAAA at -91 (score 4.6); ATATTTGTACATTATACAATATC at -31 (score 5.1). Genes: SSF48208 (BVU_2979): hypothetical Six-hairpin glycosidase-like.
- GH3_Xyl. Site: CTTTTTGTATAAAAAACAATATC at -110 (score 5.9). Genes: GH3_Xyl (BVU_1162): Glycoside hydrolase family 3, candidate beta-glycosidase.
